# Ketoprofen (JP18/USP/INN)
KEGG drug D00132
Also called: Orudis (TN)

Properties:
- Formula: C16H14O3
- Exact mass: 254.0943
- Mol weight: 254.28

Efficacy:
- Analgesic, Anti-inflammatory, Antipyretic, COX inhibitor

Targets:
- PTGS1 (COX1)
- PTGS2 (COX2)

Pathways of the targets:
- Arachidonic acid metabolism (hsa00590)

Interactions:
- Transporter inhibition: SLC22A7

Class:
- Anti-inflammatory
- DG01504  Nonsteroidal anti-inflammatory drug (NSAID)
- DG01908  Anti-inflammatory drug, propionic acid derivative
- Transporter inhibitor
- DG02883  SLC22A7 inhibitor

Classification:
- Anatomical Therapeutic Chemical (ATC) classification > M MUSCULO-SKELETAL SYSTEM > M01 ANTIINFLAMMATORY AND ANTIRHEUMATIC PRODUCTS > M01A ANTIINFLAMMATORY AND ANTIRHEUMATIC PRODUCTS, NON-STEROIDS > M01AE Propionic acid derivatives > M01AE03 Ketoprofen
- Anatomical Therapeutic Chemical (ATC) classification > M MUSCULO-SKELETAL SYSTEM > M02 TOPICAL PRODUCTS FOR JOINT AND MUSCULAR PAIN > M02A TOPICAL PRODUCTS FOR JOINT AND MUSCULAR PAIN > M02AA Antiinflammatory preparations, non-steroids for topical use > M02AA10 Ketoprofen
- USP drug classification > Analgesics > Nonsteroidal Anti-inflammatory Drugs > Ketoprofen
- Therapeutic category of drugs in Japan > 1  Agents affecting nervous system and sensory organs > 11  Agents affecting central nervous system > 114  Antipyretics and analgesics, anti-inflammatory agents > 1149  Others
- Therapeutic category of drugs in Japan > 2  Agents affecting individual organs > 26  Epidermides > 264  Analgesics, anti-itchings, astringents, anti-inflammatory agents > 2649  Others
- Classification of Japanese OTC drugs > Agents for integumentary system > 57 Analgesic, antipruritic, astringent, and anti-inflammatory remedies (incl. gel patches)
- Risk category of Japanese OTC drugs > Designated second-class OTC drugs > Inorganic and organic chemicals > Ketoprofen
- Risk category of Japanese OTC drugs > Second-class OTC drugs > Inorganic and organic chemicals > Ketoprofen
- Drug groups > Anti-inflammatory > DG01504  Nonsteroidal anti-inflammatory drug (NSAID) > DG01908  Anti-inflammatory drug, propionic acid derivative > DG00753  Ketoprofen
- Drug groups > Transporter inhibitor > DG02883  SLC22A7 inhibitor > DG00753  Ketoprofen
- Drug classes > Anti-inflammatory > DG01504  Nonsteroidal anti-inflammatory drug (NSAID)
- Target-based classification of drugs > Enzymes > Oxidoreductases (EC1) > Prostaglandin synthase > PTGS1 (COX1)
- Target-based classification of drugs > Enzymes > Oxidoreductases (EC1) > Prostaglandin synthase > PTGS2 (COX2)
- Drugs listed in the Japanese Pharmacopoeia > Chemicals
- Drug metabolizing enzymes and transporters [br08309.html] > Drug transporters
- Rx-to-OTC switch list in the USA [br08315.html]
- Rx-to-OTC switch list in Japan [br08314.html]

Comment:
- Propionic acid derivative
- Same as: C01716
- Therapeutic category: 1149 2649
- ATC code: M01AE03 M02AA10
- Chemical structure group: DG00753
- Product (DG00753): D00132<JP/US>

Cross-references:
- CAS: 22071-15-4
- PubChem: 7847200
- LigandBox: D00132
- NIKKAJI: J3.468A
